Left side:
- ergothioneine [ergothioneine(1+)] (inside): CHEBI:134344; formula C9H16N3O2S, charge 1; SMILES C[N+](C)(C)[C@@H](Cc1c[nH]c(S)[nH+]1)C(=O)[O-]
Right side:
- ergothioneine [ergothioneine(1+)] (outside): CHEBI:134344; formula C9H16N3O2S, charge 1; SMILES C[N+](C)(C)[C@@H](Cc1c[nH]c(S)[nH+]1)C(=O)[O-]
Reaction SMILES (left to right): C[N+](C)(C)[C@@H](CC1=CNC(S)=[NH+]1)C(=O)[O-]>>C[N+](C)(C)[C@@H](CC1=CNC(S)=[NH+]1)C(=O)[O-]
Status: approved, transport across a membrane, chemically balanced.

Enzymes curated in Swiss-Prot (2 proteins, 2 organisms):
- Homo sapiens (Human): SLC22A15, Solute carrier family 22 member 15 (Q8IZD6; physiological direction right-to-left; experimental; PMID:33124720)
- Mus musculus (Mouse): Slc22a15, Solute carrier family 22 member 15 (Q504N2; physiological direction right-to-left; experimental; PMID:33124720)

Literature: PMID:33124720

These participants make up RHEA:76263: ergothioneine(in) = ergothioneine(out)
